MNXR104144: reaction in the MetaNetX namespace

Reaction: 4 CMP (MNXM1103302) + S4l4fn4m2masn (MNXM165140) = 4 CMP-N-acetyl-beta-neuraminate (MNXM1103953) + L4fn4m2masn (MNXM162679)
Not balanced or not checked.

The same reaction in each source database:
- BiGG S23TN7g: 4 H+ + 4 CMP C9H12N3O8P + S4l4fn4m2masn[g] = 4 CMP-N-acetylneuraminate + L4fn4m2masn[g]
